Organism: Pseudomonas aeruginosa PAO1
Location: Cytoplasmic
General function: cellular protein metabolic process, translation
Specific function: structural constituent of ribosome

Protein: 50S ribosomal protein L17 (rplQ, PA4237)